MNXR197617: (N-acetylgalactosaminyl)2-(glucosaminyl)N-acetylgalactosaminyl-(N-acetylgalactosaminyl)2- N,N'-diacetylbacillosaminyl-diphospho-undecaprenol synthase

Reaction: UDP + (N-acetylgalactosaminyl)2-(glucosyl)-(N-acetylgalactosaminyl)3- N,N'-diacetylbacillosaminyl-diphospho-tri-trans,hepta-cis-undecaprenol + H(+) = UDP-alpha-D-glucose + (N-acetylgalactosaminyl)5-N,N'-diacetylbacillosaminyl-diphospho-tri-trans,hepta-cis-undecaprenol
Mass and charge balanced.
Compounds:
- UDP (MNXM1102128; chebi:58223), C9H11N2O12P2, charge -3, SMILES O=C1C=CN([C@@H]2O[C@H](COP(=O)([O-])OP(=O)([O-])[O-])[C@@H](O)[C@H]2O)C(=O)N1
- (N-acetylgalactosaminyl)2-(glucosyl)-(N-acetylgalactosaminyl)3- N,N'-diacetylbacillosaminyl-diphospho-tri-trans,hepta-cis-undecaprenol (MNXM1368560; metacycM:CPD-14259), C111H181N7O41P2, charge -2, SMILES CC(=O)N[C@H]1[C@@H](O[C@@H]2[C@@H](NC(C)=O)[C@@H](OP(=O)([O-])OP(=O)([O-])OC/C=C(/C)CC/C=C(/C)CC/C=C(/C)CC/C=C(/C)CC/C=C(/C)CC/C=C(/C)CC/C=C(/C)CC/C=C(\C)CC/C=C(\C)CC/C=C(\C)CCC=C(C)C)O[C@H](C)[C@H]2NC(C)=O)O[C@H](CO)[C@H](O[C@H]2O[C@H](CO)[C@H](O[C@@H]3O[C@H](CO)[C@H](O[C@H]4O[C@H](CO)[C@H](O[C@@H]5O[C@H](CO)[C@H](O)[C@H](O)[C@H]5NC(C)=O)[C@H](O)[C@H]4NC(C)=O)[C@H](O[C@@H]4O[C@H](CO)[C@@H](O)[C@H](O)[C@H]4O)[C@H]3NC(C)=O)[C@H](O)[C@H]2NC(C)=O)[C@@H]1O
- H(+) (MNXM1; mnx:PROTON), H, charge 1, SMILES [H+]
- UDP-alpha-D-glucose (MNXM1364019; chebi:58885), C15H22N2O17P2, charge -2, SMILES O=C1C=CN([C@@H]2O[C@H](COP(=O)([O-])OP(=O)([O-])O[C@H]3O[C@H](CO)[C@@H](O)[C@H](O)[C@H]3O)[C@@H](O)[C@H]2O)C(=O)N1
- (N-acetylgalactosaminyl)5-N,N'-diacetylbacillosaminyl-diphospho-tri-trans,hepta-cis-undecaprenol (MNXM163985; metacycM:CPD-14258), C105H171N7O36P2, charge -2, SMILES CC(=O)N[C@H]1[C@H](O[C@@H]2[C@H](O)[C@@H](NC(C)=O)[C@@H](O[C@@H]3[C@H](O)[C@@H](NC(C)=O)[C@@H](O[C@@H]4[C@@H](NC(C)=O)[C@@H](OP(=O)([O-])OP(=O)([O-])OC/C=C(/C)CC/C=C(/C)CC/C=C(/C)CC/C=C(/C)CC/C=C(/C)CC/C=C(/C)CC/C=C(/C)CC/C=C(\C)CC/C=C(\C)CC/C=C(\C)CCC=C(C)C)O[C@H](C)[C@H]4NC(C)=O)O[C@@H]3CO)O[C@@H]2CO)O[C@H](CO)[C@H](O[C@H]2O[C@H](CO)[C@H](O[C@@H]3O[C@H](CO)[C@H](O)[C@H](O)[C@H]3NC(C)=O)[C@H](O)[C@H]2NC(C)=O)[C@@H]1O
EC numbers: 2.4.1.293 (GalNAc5-diNAcBac-PP-undecaprenol beta-1,3-glucosyltransferase)

The same reaction in each source database:
- MetaCyc RXN-13277 ((N-acetylgalactosaminyl)2-(glucosaminyl)N-acetylgalactosaminyl-(N-acetylgalactosaminyl)2- N,N'-diacetylbacillosaminyl-diphospho-undecaprenol synthase): UDP-alpha-D-glucose + (N-acetylgalactosaminyl)5-N,N'-diacetylbacillosaminyl-diphospho-tri-trans,hepta-cis-undecaprenol => (N-acetylgalactosaminyl)2-(glucosyl)-(N-acetylgalactosaminyl)3- N,N'-diacetylbacillosaminyl-diphospho-tri-trans,hepta-cis-undecaprenol + UDP + H+
